5-epi-aristolochene synthase (EC 4.2.3.61): catalytic mechanism

5-epi-aristolochene synthase from tobacco belongs to the family of terpene cyclases and is a member of the I Isoprenoid Synthase Type I superfamily. 5-epi-aristolochene synthase from tobacco (Nicotiana tabacum) converts farnesyl diphosphate into 5-epi-Aristolochene and diphosphate in a magnesium dependent manner. 5-epi-aristolochene is a precursor of the antifungal phytoalexin capsidiol. Based on structural studies of the tobacco enzyme it is believed the terpene is formed via two intermediates, germacrene and a eudesmane carbocation.
Reference protein: 5-epi-aristolochene synthase, EAS3 (Q40577) of Nicotiana tabacum (Common tobacco)
Reaction: 2-trans,6-trans-farnesyl diphosphate(3-) (CHEBI:175763) => (+)-5-epi-aristolochene (CHEBI:23925) + diphosphate(3-) (CHEBI:33019)

Mechanism proposal 1 (rating 3 of 3): A mechanism is proposed based on crystal structures of the enzyme. The first step of the mechanism involves the departure of diphosphate, generating a carbocation intermediate with the positive charge delocalised over C1, C2 and C3. The additional negative charge of the diphosphate is offset by interactions with the three Mg2+ ions, Arg 264 and Arg 441 while the positive charge of the carbocation is stabilised by Thr401 and Thr402 backbone carbonyls and hydroxyl group of Thr403. The carbocation is then poised for attack on C10. Once C1 has been positioned near the p-orbitals of the C10-C11 bond, electrophilic attack at C10 would create a C1-C10 bond and a tertiary carbocation on C11. The quadrupole of Tyr 527 is nicely positioned to stabilise the positive charge on C11. In turn, the newly formed carbocation at C11 substantially increases the acidity of the C12 and C13 methyl protons. Asp 525 then abstracts a proton from C13 (cis methyl group), leading to the formation of a neutral germacrene intermediate. The next step involves proton addition at C6 by the Asp444-Tyr520-Asp525 triad. The carboxyl group of Asp 444 removes the hydroxyl proton from Tyr520. At the same time, the phenolic oxygen at Tyr520 accepts a proton from Asp525. Tyr520 then donates this newly positioned proton to the double bond of germacrene at C6. In a concerted fashion, Tyr520 reaccepts the proton currently on the Asp444 carboxyl group. Concomitant with the C6 protonation by Tyr 520, germacrene undergoes a second ring closure as the p-orbitals on C2 and C7 line up for the formation of the C2-C7 sigma bond. The resulting bicyclic eudesmane carbocation intermediate with the positive charge on C3 is stabilised by the summed dipoles of the Thr401 and Thr402 main chain carbonyls and Thr403 hydroxyl group. A carbocation centred on C7 must be formed for subsequent reactions. The C2 hydride first migrates to the planar C3 carbocation along the top of the bicyclic ring system leaving a tertiary carbocation with planar geometry at C2. C7 abuts the aromatic face of Trp 273 and stabilisation by this aromatic quadrupole selectively positions the electrophilic centre at C7. The eudesmane carbocation intermediate with the positive charge centred at C2 exists in a conformation that orients the C7-C14 sigma bond parallel to the empty p-orbital on C2. This conformer facilitates the migration of the C14 methyl group from C7 to C2. The conformation of the resulting carbocation with a positive charge positioned on C7 directs a proton on C8 toward the indole ring of Trp 273. The presence of the carbocation centre on C7 greatly increases the acidity of the proton at C8 which may now be removed by Trp 273, giving rise to a positive arenium ion (Trp H1 at residue 273) and the final product, 5-epi-aristolochene.
Step 1. The substrate undergoes heterolysis. The diphosphate product remains associated with the active site, and the cabocation is delocalised over the three terminal carbon atoms of the intermediate.
Step 2. The C10-C11 double bond initiates an electrophilic attack on the positive carbocation, forming the first cyclic intermediate.
Step 3. Asp525 deprotonates the intermediate to produce germacrene.
Step 4. Asp444 in the Asp444-Tyr520-Asp525 triad deprotonated Tyr520, which in turn deprotonates Asp525.
Step 5. The C2-C3 double bond initiates an electrophilic addition to the C6 double bond in an anti-Markovnikov cyclisation, which deprotonates Tyr520, in turn deprotonating Asp444.
Step 6. The C2 hydride migrates to the planar C3 carbocation along the top of the bicyclic ring system leaving a planar tertiary carbocation at C2.
Step 7. The C14 methyl migrates to the planar C2 carbocation.
Step 8. Trp273 has been proposed as the base in this step as the size and positioning of the indole ring allow it to accept the acidic proton from the intermediate. Further, the greatly reduced nucleophilicity of the indole ring greatly diminishes the likelihood of inadvertant enzyme alkylation by the highly reactive carbocation intermediate. The authors note that there is chemical precedence for both quadrupole mediated cation interactions and for electrophilic aromatic substuitutions iin idole ring systems. The arenium cation formed upon protonation of teh indole ring is more energetically stable than the eudesmane carbocation intermediates due to the presence of the nitrogen atom and the extended conjugation of the indole ring [PMID:9295271].
Step 9. Trp273 is deprotonated in order to renegerate the active state of the enzyme.
Chemical components: cyclisation, intermediate terminated, inferred reaction step, overall product formed, native state of enzyme regenerated, hydride transfer, proton relay, charge delocalisation, intramolecular electrophilic addition, dephosphorylation, heterolysis, overall reactant used, intramolecular rearrangement, intermediate formation, proton transfer
References: Structural Basis for Cyclic Terpene Biosynthesis by Tobacco 5-Epi-Aristolochene Synthase (PMID:9295271); Interception of the enzymatic conversion of farnesyl diphosphate to 5-epi-aristolochene by using a fluoro substrate analogue: 1-fluorogermacrene A from (2E,6Z)-6-fluorofarnesyl diphosphate. (PMID:17886322)

Catalytic residues:
- Thr401 (Thr401 in PDB 5eat chain A, CATH 1.10.600.10), main-C: electrostatic stabiliser, polar interaction
- Thr402 (Thr402 in PDB 5eat chain A, CATH 1.10.600.10), main-C: electrostatic stabiliser, polar interaction
- Thr403 (Thr403 in PDB 5eat chain A, CATH 1.10.600.10): electrostatic stabiliser, polar interaction
- Arg441 (Arg441 in PDB 5eat chain A, CATH 1.10.600.10): electrostatic stabiliser, hydrogen bond donor, promote heterolysis
- Asp444 (Asp444 in PDB 5eat chain A, CATH 1.10.600.10): hydrogen bond acceptor, hydrogen bond donor, proton acceptor, proton donor
- Tyr520 (Tyr520 in PDB 5eat chain A, CATH 1.10.600.10): hydrogen bond acceptor, hydrogen bond donor, proton acceptor, proton donor, proton relay
- Asp525 (Asp525 in PDB 5eat chain A, CATH 1.10.600.10): hydrogen bond acceptor, hydrogen bond donor, proton acceptor, proton donor
- Tyr527 (Tyr527 in PDB 5eat chain A, CATH 1.10.600.10): electrostatic stabiliser, polar interaction
- Arg264 (Arg264 in PDB 5eat chain A, CATH 1.10.600.10): electrostatic stabiliser, hydrogen bond donor, promote heterolysis
- Trp273 (Trp273 in PDB 5eat chain A, CATH 1.10.600.10): electrostatic stabiliser, hydrogen bond donor, polar interaction, proton acceptor, proton donor
